BORA (chromosome 13 open reading frame 34)
Signalling relations curated in SPIKE. Organism: Homo sapiens.

- Upstream: CycB-Cdc2 activates (+) BORA by phosphorylation [Lindqvist 2009, PMID 19364923]
- Downstream: BORA activates (+) the regulation of PLK1 by AURKA by physical interaction, acting on PLK1 [Kang 2009, PMID 19228686]
- Interacts with: FEZ1 (Y2H) [PMID 17145710]; FGFR3 (Y2H) [PMID 16169070, 17145710]